eneboparatide
Type: peptide

Targets:
PTH1 receptor [PTH1R] (agonist; pIC50 8.8; human; PMID 26865415)
PTH1 receptor [PTH1R] (agonist; pIC50 10.0; human; PMID 26865415)